# SPMIP3
Organism: Homo sapiens
Identifier: Q5SVJ3
Protein name: Protein SPMIP3

Regulation collected from pathway and interaction resources:
1. AR (Androgen receptor) regulates transcription of SPMIP3 [HTRIdb; PMID 20610535]